Organism: Saccharomyces cerevisiae S288C
EC: 2.7.1.32

## Reactions catalysed
Choline + Adenosine triphosphate => Adenosine diphosphate + Hydrogen Ion + Phosphorylcholine

## Function
Responsible for phosphatidylcholine synthesis via the CDP-choline pathway. Also exhibits ethanolamine kinase activity but at 14% efficiency compared with choline.

Enzyme or complex: Choline kinase (CKI1, UniProt P20485)